Pathway figure: Cellular and humoral host immune responses to SARS-CoV-2 viral infection
Paper: Immunogenicity mechanism of mRNA vaccines and their limitations in promoting adaptive protection against SARS-CoV-2. Mohd Zulkifli Salleh, et al. PeerJ. 2022;10:e13083. PMC8917804, F3
Automatic matches of the figure's words to Homo sapiens gene names (unchecked): IRF9, STAT2, STAT1, ACE2, CS, TYK2, TLR3, TLR7, CD4, MYD88, IRF7, MAVS, IRF3
Automatic matches of the figure's words to Mus musculus gene names (unchecked): Irf9, Stat2, Stat1, Ace2, Cs, Tyk2, Tlr3, Ifna, Tlr7, Tlr8, Cd4, Myd88, Irf7, Il1, Mavs, Irf3

Caption: SARS-CoV-2 viral entry into the epithelial host cells is mediated by the S glycoprotein binding to the cell receptor angiotensin-converting enzyme (ACE2) via the RBD of the S1 subunit. The binding depends on the type II transmembrane serine protease (TMPRSS2) for the S protein priming () . Upon entry, the virus is recognized by the innate immune receptors, such as toll-like receptor 3 (TLR-3), TLR-7/8 and RIG-1/MDA-5, leading to the subsequent production of type I interferons (IFNs) and pro-inflammatory cytokines (interleukin 1 (IL-1), IL-6, IL-7 and tumor necrosis factor alpha (TNF-α)). Type I IFNs such as IFN-α and IFN-β are crucial in suppressing the propagation of the virus and essential in the activation of pro-inflammatory and anti-viral IFN-stimulated genes (ISGs) via the JAK-STAT signaling pathway () . Cytokines produced by infected cells then modulate the adaptive immune response via the activation of a plethora of immune cells such as macrophages, natural killer (NK) cells, CD4+ T cells and B cells, which produce IgA, IgG and IgM antibodies to neutralize the virus (; ; ). However, an unbalanced immune response that leads to hyperactivation of the inflammatory immune response causes a phenomenon called cytokine storm and its associated macrophage activation syndrome (MAS), which leads to immune exhaustion and causes severe clinical symptoms of coronavirus disease 2019 (COVID-19) (). Patients with SARS-CoV-2 infection displayed a functional exhaustion of NK and CD8+ T cells, associated with an increased expression of the inhibitory receptor NKG2A (; ).
